LINC01707 (Homo sapiens): relations recorded in Comparative Toxicogenomics Database

LINC01707 is affected by aflatoxin B1 [PMID 30157460]; benzo[e]pyrene [PMID 30157460]; methapyrilene [PMID 30157460].